EXP1 (SGD:S000002279)
Organism: Saccharomyces cerevisiae S288C
Type: Gene Ontology causal activity model

Annotated activities:
- EXP1 has cargo receptor activity; part of endoplasmic reticulum to Golgi vesicle-mediated transport [direct assay, genetic interaction: PMID 28727280]
Other statements:
- EXP1 (located in endoplasmic reticulum) [direct assay: PMID 10684247]
- EXP1 (located in endoplasmic reticulum) [high throughput direct assay: PMID 14562095]
- EXP1 (located in endoplasmic reticulum) [high throughput direct assay: PMID 26928762]